Enolicam sodium (USAN)
KEGG drug D04003
Also called: Enolicam sodium monohydrate

Properties:
* Formula: C17H11Cl3NO4S. Na. H2O
* Exact mass: 470.9478
* Mol weight: 472.70

Efficacy:
* Anti-inflammatory, Antirheumatic

Class:
* Anti-inflammatory
* DG01504  Nonsteroidal anti-inflammatory drug (NSAID)
* DG01910  Anti-inflammatory drug, oxicams

Classification:
* Drug groups > Anti-inflammatory > DG01504  Nonsteroidal anti-inflammatory drug (NSAID) > DG01910  Anti-inflammatory drug, oxicams

Comment:
* Oxicams

Cross-references:
* CAS: 73574-69-3
* PubChem: 17397998
* LigandBox: D04003
